phosphoryl chloride
Electrophorus electricus, Comparative Toxicogenomics Database, MeSH C013196

Phosphoryl chloride results in decreased activity of protein:
- ACHE (PMID 12641435)
